A KEGG ortholog group

Reactions catalysed:
  Selenite + H2O + Ferricytochrome c <=> Selenate + Ferrocytochrome c (R07229)

Pathways:
  Selenocompound metabolism (map00450)

Functional classification:
  KEGG Orthology (KO) > Brite Hierarchies > Protein families: signaling and cellular processes > Transporters
  Enzymes > 1. Oxidoreductases > 1.97  Other oxidoreductases > 1.97.1  Sole sub-subclass for oxidoreductases that do not belong in the other subclasses > 1.97.1.1  chlorate reductase
  Enzymes > 1. Oxidoreductases > 1.97  Other oxidoreductases > 1.97.1  Sole sub-subclass for oxidoreductases that do not belong in the other subclasses > 1.97.1.9  selenate reductase (cytochrome c)
  Transporters > Other transporters > Transmembrane electron carriers

This ortholog is selenate/chlorate reductase subunit alpha.
KEGG ortholog K17050
Symbol: serA, clrA
EC: 1.97.1.9, 1.97.1.1

Cross-references:
  COG: COG5013
  GO: 0033797 0047143
  TC: 5.A.3.8.1 5.A.3.8.2

References:
  Schroder I et al. Purification and characterization of the selenate reductase from Thauera selenatis. J Biol Chem 272:23765-8 (1997) PMID:9295321
  Thorell HD et al. A gene cluster for chlorate metabolism in Ideonella dechloratans. Appl Environ Microbiol 69:5585-92 (2003) doi:10.1128/AEM.69.9.5585-5592.2003
